Automatic matches of the figure's words to Mus musculus gene names (unchecked): Mcl1, ras, Cdk9

Caption: The PI3K/AKT/mTOR pathway is involved in many cellular functions, including protein synthesis, cell cycle progression, cell survival, apoptosis, angiogenesis and drug resistance [] () and its activation is frequently observed in diverse hematological malignancies including AML [,], ALL [], NHL [], MM [,], CML [] and CLL []. Inhibition of this pathway has been an attractive strategy in both hematological as well as non-hematologic malignancies, and idelalisib (a PI3KΔ inhibitor in CLL), copanlisib (PI3KαΔ inhibitor in follicular lymphoma) and duvelisib (PI3K Δ/γ inhibitor for CLL) are currently approved and in clinical use for these hematological malignancies. Choudhary and colleagues initially developed venetoclax resistant NHL cell lines and found activation of AKT accompanied by up-regulation of MCL1/BCLXL in these cells []. Of note, down-regulation of these proteins, particularly AKT and MCL1, with siRNA sensitized resistant cells to venetoclax. Furthermore, co-treatment with idelalisib and venetoclax decreased MCL1 expression significantly and increased cell death in association with AKT-mediated BAX activation []. Various other groups subsequently demonstrated synergism between venetoclax and inhibitors of the PI3K/AKT/mTOR pathway, such as copanlisib and duvelisib [–], in malignant hematopoietic cells. The mechanism of synergism in these studies appeared to proceed primarily through down-regulation of MCL1 and/or BCLXL. For example, in AML cells, PI3K and AKT inactivation resulted in GSK3α activation, leading to increased MCL1 degradation [] Based in part upon these pre-clinical findings, clinical trials combining venetoclax with copanlisib (NCT03886649; relapsed/refractory B-cell lymphoma), duvelisib (NCT03534323 for R/R CLL or Richter’s transformation) and idelalisib (NCT03639324 for R/R CLL) are currently ongoing.
Paper: Enhancing venetoclax activity in hematological malignancies. Toshihisa Satta, et al. Expert Opin Investig Drugs. ;29(7):697-708. PMC7529910, F2
Pathway figure: Enhancing venetoclax activity in hematological malignancies
